cv-c, crossveinless c (Drosophila melanogaster)

Lipid-related gene in the LIPID MAPS Proteome Database (LMP008871). Gene ID 41749. UniProt Q9VFK2, A8JR05.

Synonyms: CG14845; CG14846; CG14847; CG14848; CG14849; CG31319; CG31330; CG34389; CG8480; Cv-c; Dmel\CG34389; l(3)06951; rhoGAP88C; RhoGAP88C
Map Location: 88B8-88C2
Similarity: Contains START domain.
GO function: lipid binding (IEA); Rho GTPase activator activity (IMP)
GO process: cortical actin cytoskeleton stabilization (IMP); dorsal closure (IMP); epidermal growth factor receptor signaling pathway (IGI); epithelial cell migration, open tracheal system (IMP); head involution (IMP); imaginal disc-derived wing vein morphogenesis (IMP); maintenance of epithelial integrity, open tracheal system (IMP); Malpighian tubule morphogenesis (IMP); midgut development (IMP); negative regulation of Rho protein signal transduction (IMP); neuromuscular synaptic transmission (IMP); open tracheal system development (IMP); positive regulation of Rho GTPase activity (IMP); regulation of dendrite morphogenesis (IMP); Rho protein signal transduction (IGI); spiracle morphogenesis, open tracheal system (IMP)
GO component: basolateral plasma membrane (IDA); cell cortex (IC)
Domains: Rho GTPase activation protein; Rho GTPase-activating protein domain; START-like domain; START_lipid-bd_dom; Sterile alpha motif/pointed domain